A human disease entry

[Genes]
  LEP (leptin)

[Pathways]
  Neuroactive ligand-receptor interaction (hsa04080)
  Adipocytokine signaling pathway (hsa04920)
  JAK-STAT signaling pathway (hsa04630)
  AMPK signaling pathway (hsa04152)
  Cytokine-cytokine receptor interaction (hsa04060)

[Networks]
  Hormone/cytokine signaling (nt06325)
  JAK-STAT signaling (nt06518)

The disease described above: Leptin deficiency
KEGG disease H02059
Category: Endocrine and metabolic disease

Congenital leptin deficiency (LEPD) is a rare human genetic syndrome resulting in severe hyperphagia and early-onset obesity. Beneficial effects of leptin replacement therapy in this condition have been reported.

[Parent group]
  Genetic obesity

[Classification]
  Human diseases in ICD-11 classification > 05 Endocrine, nutritional or metabolic diseases > Nutritional disorders > Overweight, obesity or specific nutrient excesses > Overweight or obesity > 5B81  Obesity
  Pathway-based classification of diseases > Signal transduction > nt06518  JAK-STAT signaling
  Pathway-based classification of diseases > Endocrine system > nt06325  Hormone/cytokine signaling

[Cross-references]
  ICD-11: 5B81.Y
  OMIM: 614962

[References]
  Montague CT et al. Congenital leptin deficiency is associated with severe early-onset obesity in humans. Nature 387:903-8 (1997) PMID:9202122
  Gibson WT et al. Congenital leptin deficiency due to homozygosity for the Delta133G mutation: report of another case and evaluation of response to four years of leptin therapy. J Clin Endocrinol Metab 89:4821-6 (2004) PMID:15472169 [LEP]
